WBP4 (Homo sapiens): relations recorded in Comparative Toxicogenomics Database
This database curates links between chemicals and genes. Its gene-to-gene pairs are inferred by rule, often only because both genes are linked to the same chemical, so the cited papers may not show a direct effect.

WBP4 changes the state of VEGFA.
WBP4 is affected by (-)-epigallocatechin 3-gallate [PMID 22079256]; 5-fluorouracil [PMID 16584549]; Copper [PMID 20971185]; FR900359 [PMID 37730182]; Gold [PMID 25523186]; Lactic Acid [PMID 30851411]; N(alpha)-methyl-L-tryptophan [PMID 31054353]; Resveratrol [PMID 23557933]; aflatoxin B1 [PMID 27153756]; aristolochic acid A [PMID 33212167]; bisphenol A [PMID 29275510, 34947998]; borrelidin [PMID 22822423]; bortezomib [PMID 20977926]; copper(II) sulfate [PMID 19549813]; deoxynivalenol [PMID 31863870, 35307453]; dicrotophos [PMID 28302478]; doxorubicin [PMID 29803840]; hydralazine [PMID 17183730]; methyl methanesulfonate [PMID 23649840]; perfluorohexanesulfonic acid [PMID 25812627]; perfluorooctane-1-sulfonic acid [PMID 25812627]; perfluorooctanoic acid [PMID 25812627]; potassium chromate [PMID 22079256]; sodium arsenite [PMID 29319823]; succimer [PMID 26378955].
WBP4 is affected by valproic acid [PMID 17183730, 23179753, 25979313].